Drug: Partricin (USAN)
KEGG drug D05376

Efficacy:
* Antifungal, Antiprotozoal

Comment:
* Polyenes

Cross-references:
* CAS: 11096-49-4
* PubChem: 47207052
